Organism: Corynebacterium glutamicum ATCC 13032
Source: Abasy Atlas

Activated targets (1):
- cg2269: weak evidence

Regulon: cg2268 regulon
